OptFlux repository model iCyc792: Carbon fixation in photosynthetic organisms
Organism: an organism that the file does not name
6 reactions and 11 genes.
The model file names no subsystems; reactions are grouped by the subsystem or pathway that their identifiers have in BiGG, VMH, KEGG or MetaCyc, so a group may be only a fragment of its pathway.

1. D-Ribulose 1,5-bisphosphate carboxy-lyase (dimerizing), EC 4.1.1.39
   H2O + CO2 + D-Ribulose 1,5-bisphosphate <=> 2 H+ + 2 3-Phosphoglycerate  (carboxysome)
   Genes: (PCC7424_1367) and (PCC7424_1365)

2. ATP:D-ribulose-5-phosphate 1-phosphotransferase, EC 2.7.1.19
   ATP + D-Ribulose5-phosphate => H+ + ADP + D-Ribulose 1,5-bisphosphate  (cytosol)
   Genes: PCC7424_5200

3. Sedoheptulose 1,7-bisphosphate D-glyceraldehyde-3-phosphate-lyase, EC 4.1.2.13
   Sedoheptulose 1,7-bisphosphate <=> Glycerone-phosphate + D-Erythrose4-phosphate  (cytosol)
   Genes: PCC7424_0166 or PCC7424_4002

4. D-Fructose 6-phosphate:D-glyceraldehyde-3-phosphate glycolaldehyde, EC 2.2.1.1
   D-fructose-6-phosphate + Glyceraldehyde3-phosphate <=> D-Erythrose4-phosphate + D-Xylulose5-phosphate  (cytosol)
   Genes: PCC7424_4061 or PCC7424_4065

5. Sedoheptulose 1,7-bisphosphate 1-phosphohydrolase, EC 3.1.3.37
   H2O + Sedoheptulose 1,7-bisphosphate => Phosphate + Sedoheptulose7-phosphate  (cytosol)
   Genes: (PCC7424_1496) or (PCC7424_5180)

6. D-Fructose-6-phosphate D-erythrose-4-phosphate-lyase, EC 4.1.2.22
   Phosphate + D-fructose-6-phosphate => H2O + D-Erythrose4-phosphate + Acetylphosphate  (cytosol)
   Genes: PCC7424_3782 or PCC7424_3248